Organism: Staphylococcus aureus (strain JH9)

Sub-pathway: S-methyl-5-thio-alpha-D-ribose 1-phosphate from S-methyl-5'-thioadenosine (hydrolase route)
Step 1 of 2: 5'-methylthioadenosine/S-adenosylhomocysteine nucleosidase, gene mtnN (SaurJH9_1656), UniProt A5ITC6, EC 3.2.2.9
  S-adenosyl-L-homocysteine + H2O = S-(5-deoxy-D-ribos-5-yl)-L-homocysteine + adenine [RHEA:17805]
  S-methyl-5'-thioadenosine + H2O = 5-(methylsulfanyl)-D-ribose + adenine [RHEA:13617]
  5'-deoxyadenosine + H2O => 5-deoxy-D-ribose + adenine [RHEA:29859]
  Evidence for the pathway: by sequence model

Pathway: L-methionine biosynthesis via salvage pathway (amino-acid biosynthesis) in Staphylococcus aureus (strain JH9).
